Glycolysis in Porphyromonas gingivalis (strain ATCC BAA-308 / W83)

Class: Carbohydrate degradation

Sub-pathway: D-glyceraldehyde 3-phosphate and glycerone phosphate from D-glucose
Step 2 of 4: Glucose-6-phosphate isomerase, gene pgi (PG_1368), UniProt Q7MUV9, EC 5.3.1.9
  alpha-D-glucose 6-phosphate = beta-D-fructose 6-phosphate [RHEA:11816]
  Location: Cytoplasm
  Evidence for the pathway: by sequence model
Step 4 of 4: Fructose-bisphosphate aldolase class 1, gene fda (PG_1755), UniProt P60053, EC 4.1.2.13
  beta-D-fructose 1,6-bisphosphate = D-glyceraldehyde 3-phosphate + dihydroxyacetone phosphate [RHEA:14729]
  Evidence for the pathway: by sequence model

Sub-pathway: D-glyceraldehyde 3-phosphate from glycerone phosphate
Step 1 of 1: Triosephosphate isomerase, gene tpiA (PG_0623), UniProt Q7MWI7, EC 5.3.1.1
  D-glyceraldehyde 3-phosphate = dihydroxyacetone phosphate [RHEA:18585]
  Location: Cytoplasm
  Evidence for the pathway: by sequence model

Sub-pathway: pyruvate from D-glyceraldehyde 3-phosphate
Step 2 of 5: Phosphoglycerate kinase, gene pgk (PG_1677), UniProt Q7MU77, EC 2.7.2.3
  (2R)-3-phosphoglycerate + ATP = (2R)-3-phospho-glyceroyl phosphate + ADP [RHEA:14801]
  Location: Cytoplasm
  Evidence for the pathway: by sequence model
Step 3 of 5: 2,3-bisphosphoglycerate-dependent phosphoglycerate mutase, gene gpmA (PG_0130), UniProt Q7MXP1, EC 5.4.2.11
  (2R)-2-phosphoglycerate = (2R)-3-phosphoglycerate [RHEA:15901]
  Evidence for the pathway: by sequence model
Step 4 of 5: Enolase, gene eno (PG_1824), UniProt Q7MTV8, EC 4.2.1.11
  (2R)-2-phosphoglycerate = phosphoenolpyruvate + H2O [RHEA:10164]
  Cofactors: Mg(2+)
  Location: Cytoplasm. Secreted. Cell surface
  Evidence for the pathway: by sequence model
